A biochemical reaction

## Equation
Cytidine + H2O <=> Uridine + Ammonia

## Compounds
- H2O (C00001, H2O)
- Ammonia (C00014, NH3)
- Uridine (C00299, C9H12N2O6)
- Cytidine (C00475, C9H13N3O5)

## Substrate-product pairs
- Uridine / Cytidine (RC00074)

## Pathways
- Pyrimidine metabolism (map00240)
- Metabolic pathways (map01100)
- Nucleotide metabolism (map01232)

Name of this reaction: cytidine aminohydrolase
KEGG reaction R01878

## Enzymes
- 3.5.4.15 guanosine deaminase (EC 3.5.4.5)

## Orthologs
- cytidine deaminase (cdd, CDA, K01489): human CDA; budding yeast CDD1; Arabidopsis CDA1, AT4G29570, AT4G29600, AT4G29610, AT4G29620, AT4G29630, AT4G29640; E. coli cdd
- cytidine deaminase (CDADC1, K28865): human CDADC1

## Cross-references
- RHEA: 16072
